MNXR130425: unspecific monooxygenase

Reaction: Hydroxylated 14-methyl-pentadecanoic acid (MNXM167957) + NADP(+) (MNXM5) + H2O (WATER) = 14-methylpentadecanoic acid (MNXM58105) + O2 (MNXM735438) + NADPH (MNXM738702)
Not balanced or not checked.
Compounds:
- Hydroxylated 14-methyl-pentadecanoic acid (MNXM167957; sabiorkM:26417)
- NADP(+) (MNXM5; chebi:58349), C21H25N7O17P3, charge -3, SMILES NC(=O)C1=CC=C[N+]([C@@H]2O[C@H](COP(=O)([O-])OP(=O)([O-])OC[C@H]3O[C@@H](N4C=NC5=C4N=CN=C5N)[C@H](OP(=O)([O-])[O-])[C@@H]3O)[C@@H](O)[C@H]2O)=C1
- H2O (WATER; mnx:WATER), H2O, charge 0, SMILES [H]O[H]
- 14-methylpentadecanoic acid (MNXM58105; chebi:84890), C16H32O2, charge 0, SMILES CC(C)CCCCCCCCCCCCC(=O)O
- O2 (MNXM735438; chebi:15379), O2, charge 0, SMILES O=O
- NADPH (MNXM738702; chebi:57783), C21H26N7O17P3, charge -4, SMILES NC(=O)C1=CN([C@@H]2O[C@H](COP(=O)([O-])OP(=O)([O-])OC[C@H]3O[C@@H](N4C=NC5=C4N=CN=C5N)[C@H](OP(=O)([O-])[O-])[C@@H]3O)[C@@H](O)[C@H]2O)C=CC1
EC numbers: 1.14.14.1 (unspecific monooxygenase)

The same reaction in each source database:
- SABIO-RK 11338: H+ + NADPH + O2 + 14-Methyl-pentadecanoic acid = H2O + NADP+ + Hydroxylated 14-methyl-pentadecanoic acid
